LLPH (LLP homolog, long-term synaptic facilitation (Aplysia))
Signalling relations curated in SPIKE. Organism: Homo sapiens.

Interacts with: NFIC (Y2H) [PMID 16189514, 17145710]